MNXR152188: Murein crosslinking transpeptidase 1B:(A2pm->A2pm) (periplasm)

Reaction: D-alanyl-D-alanine + Two disacharide linked murein units, pentapeptide corsslinked tripeptide (A2pm->A2pm) (middle of chain) = Two linked disacharide pentapeptide murein units (uncrosslinked, middle of chain)
Mass and charge balanced.
Compounds:
- D-alanyl-D-alanine (MNXM1364010; chebi:57822), C6H12N2O3, charge 0, SMILES C[C@@H]([NH3+])C(=O)N[C@H](C)C(=O)[O-]
- Two disacharide linked murein units, pentapeptide corsslinked tripeptide (A2pm->A2pm) (middle of chain) (MNXM5970; biggM:murein5px3p), C74H112N14O39, charge -4, SMILES CC(=O)NC1=COC(CO)C2OC3OC(CO)C(OC4OC(CO)C(OC5OC(CO)C(O)C(O)C5NC(C)=O)C(OC(C)C(=O)NC(C)C(=O)NC(CCC(=O)[O-])C(=O)NC(CCCC([NH3+])C(=O)[O-])C(=O)NC(C(=O)[O-])CCCC(C(=O)NC(C)C(=O)NC(C)C(=O)[O-])NC(=O)C(CCC(=O)[O-])NC(=O)C(C)NC(=O)C(C)OC12)C4NC(C)=O)C(O)C3NC(C)=O
- Two linked disacharide pentapeptide murein units (uncrosslinked, middle of chain) (MNXM741014; biggM:murein5p5p), C80H124N16O42, charge -4, SMILES CC(=O)NC1=COC(CO)C(OC2OC(CO)C(OC3OC(CO)C(OC4OC(CO)C(O)C(O)C4NC(C)=O)C(OC(C)C(=O)NC(C)C(=O)NC(CCC(=O)[O-])C(=O)NC(CCCC([NH3+])C(=O)[O-])C(=O)NC(C)C(=O)NC(C)C(=O)[O-])C3NC(C)=O)C(O)C2NC(C)=O)C1OC(C)C(=O)NC(C)C(=O)NC(CCC(=O)[O-])C(=O)NC(CCCC([NH3+])C(=O)[O-])C(=O)NC(C)C(=O)NC(C)C(=O)[O-]

The same reaction in each source database:
- BiGG MCTP1Bex (Murein crosslinking transpeptidase 1B:(A2pm->A2pm) (periplasm)): D-Alanyl-D-alanine + Two disacharide linked murein units, pentapeptide corsslinked tripeptide (A2pm->A2pm) (middle of chain) = Two linked disacharide pentapeptide murein units (uncrosslinked, middle of chain)
- BiGG MCTP1Bpp (Murein crosslinking transpeptidase 1B:(A2pm->A2pm) (periplasm)): D-Alanyl-D-alanine + Two disacharide linked murein units, pentapeptide corsslinked tripeptide (A2pm->A2pm) (middle of chain) = Two linked disacharide pentapeptide murein units (uncrosslinked, middle of chain)
